PLCD3, phospholipase C, delta 3 (Homo sapiens)

Lipid-related gene in the LIPID MAPS Proteome Database (LMP006674). Gene ID 113026. UniProt Q8N3E9.

Synonyms: PLC-delta-3
Alternate names: 1-phosphatidylinositol 4,5-bisphosphate phosphodiesterase delta-3; PLC delta3; phosphoinositide phospholipase C-delta-3; 1-phosphatidylinositol-4,5-bisphosphate phosphodiesterase delta-3
Map Location: 17q21.31
EC Number: 3.1.4.11
Summary: This gene encodes a member of the phospholipase C family, which catalyze the hydrolysis of phosphatidylinositol 4,5-bisphosphate to generate the second messengers diacylglycerol and inositol 1,4,5-trisphosphate (IP3). Diacylglycerol and IP3 mediate a variety of cellular responses to extracellular stimuli by inducing protein kinase C and increasing cytosolic Ca(2+) concentrations. This enzyme localizes to the plasma membrane and requires calcium for activation. Its activity is inhibited by spermine, sphingosine, and several phospholipids. [provided by RefSeq, Jul 2008]
Biophysicochemical Properties: Kinetic parameters: KM=105.3 uM for PIP2 ; Vmax=28.5 umol/min/mg enzyme ;
Catalytic Activity: 1-phosphatidyl-1D-myo-inositol 4,5- bisphosphate + H(2)O = 1D-myo-inositol 1,4,5-trisphosphate + diacylglycerol.
Cofactor: Name=Ca(2+); Xref=ChEBI
Enzyme Regulation: Strongly activated by phosphatidic acid. Inhibited by phosphatidylethanolamine (PtdEtn), phosphatidylcholine (PtdCho), sphingomyelin and phosphatidylserine (PtdSer). {ECO
Function: Hydrolyzes the phosphatidylinositol 4,5-bisphosphate (PIP2) to generate 2 second messenger molecules diacylglycerol (DAG) and inositol 1,4,5-trisphosphate (IP3). DAG mediates the activation of protein kinase C (PKC), while IP3 releases Ca(2+) from intracellular stores. Essential for trophoblast and placental development. May participate in cytokinesis by hydrolyzing PIP2 at the cleavage furrow.
Induction: Down-regulated by Ca(2+) and cAMP.
Similarity: Contains 1 C2 domain. {ECO
Similarity: Contains 1 PH domain.
Similarity: Contains 1 PI-PLC X-box domain. {ECO
Similarity: Contains 1 PI-PLC Y-box domain. {ECO
Similarity: Contains 3 EF-hand domains.
Subcellular Location: Membrane; Peripheral membrane protein. Cytoplasm. Cleavage furrow. Note=Localizes at the cleavage furrow during cytokinesis.
Tissue Specificity: Present in corneal epithelial cells (at protein level).
KEGG pathways: Calcium signaling pathway; Thyroid hormone signaling pathway
BioCyc pathways: D-myo-inositol (1,4,5)-trisphosphate biosynthesis
Reactome pathways: Synthesis of IP3 and IP4 in the cytosol
GO function: calcium ion binding (IEA); phosphatidylinositol phospholipase C activity (IEA); signal transducer activity (IEA)
GO process: angiogenesis (IEA); inositol phosphate metabolic process (TAS); intracellular signal transduction (IEA); labyrinthine layer blood vessel development (IEA); lipid catabolic process (IEA); regulation of cell proliferation (IEA); small molecule metabolic process (TAS)
GO component: cytosol (IEA); plasma membrane (TAS)
Domains: 1-phosphatidylinositol 4,5-bisphosphate phosphodiesterase delta-3; C2 domain; EF-Hand 1, calcium-binding site; EF-hand domain pair; PLC-like phosphodiesterase, TIM beta/alpha-barrel domain; Phosphoinositide phospholipase C family; Phospholipase C, phosphatidylinositol-specific , X domain; Phospholipase C, phosphatidylinositol-specific, Y domain; Phospholipase C, phosphoinositol-specific, EF-hand-like; Pleckstrin homology domain; Pleckstrin homology-like domain